MNXR131247: beta-glucosidase

Reaction: beta-D-glucose + quercetin = Quercetin 4-O-beta-D-glucoside + H2O
Not balanced or not checked.
Compounds:
- beta-D-glucose (MNXM1364060; chebi:15903), C6H12O6, charge 0, SMILES OC[C@H]1O[C@@H](O)[C@H](O)[C@@H](O)[C@@H]1O
- quercetin (MNXM620; chebi:57694), C15H9O7, charge -1, SMILES O=C1C(O)=C(C2=CC(O)=C(O)C=C2)OC2=C1C(O)=CC([O-])=C2
- Quercetin 4-O-beta-D-glucoside (MNXM168960; sabiorkM:27606)
- H2O (WATER; mnx:WATER), H2O, charge 0, SMILES [H]O[H]
EC numbers: 3.2.1.21 (beta-glucosidase)

The same reaction in each source database:
- SABIO-RK 12343: H2O + Quercetin 4-O-beta-D-glucoside = beta-D-Glucose + Quercetin
